swainsonine biosynthesis oxidoreductase SwnR
KEGG ortholog K00258
Symbol: SWNR
EC: 1.3.1.-
